ADP-ribosylation factor 1 (gene ARF1, UniProt P84077, HMDBP01962, locus 1q42)

Organism: Homo sapiens
EC: 3.6.5.2
Location: Cytoplasm; perinuclear region; Golgi apparatus
General function: Involved in GTP binding
Specific function: GTP-binding protein that functions as an allosteric activator of the cholera toxin catalytic subunit, an ADP- ribosyltransferase. Involved in protein trafficking among different compartments. Modulates vesicle budding and uncoating within the Golgi complex. Deactivation induces the redistribution of the entire Golgi complex to the endoplasmic reticulum, suggesting a crucial role in protein trafficking. In its GTP-bound form, its triggers the association with coat proteins with the Golgi membrane. The hydrolysis of ARF1-bound GTP, which is mediated by ARFGAPs proteins, is required for dissociation of coat proteins from Golgi membranes and vesicles
Domains: Arf (PF00025)

Associated metabolites
Guanosine triphosphate; Glycerol (PMID 17139284, 17016423, 10592235)

Gene Ontology
Component: intracellular; cell part
Function: guanyl nucleotide binding; guanyl ribonucleotide binding; gtp binding; nucleotide binding; purine nucleotide binding; binding
Process: biological regulation; small gtpase mediated signal transduction; intracellular signal transduction; regulation of biological process; regulation of cellular process; signal transduction

References
PMID 15489334, PMID 16710414, PMID 18669648, PMID 9110174, PMID 17555535, PMID 10022920, PMID 2474826, PMID 1899243, PMID 1577740, PMID 8861955, PMID 17347647, PMID 7990966, PMID 10102276